pregn-5-ene-3,20-dione (cpd26604) in ModelSEED biochemistry

formula C21H30O2, charge 0, mass 314.0; SMILES CC(=O)[C@H]1CC[C@H]2[C@@H]3CC=C4CC(=O)CC[C@]4(C)[C@H]3CC[C@]12C; InChIKey MNRHZPCIEGLWGK-LEKSSAKUSA-N

Synonyms: 5-pregnene-3,20-dione; isoprogesterone

MetaCyc CPD66-28; ChEBI 63837

Formed in:
- NAD + Pregnenolone <=> NADH + H+ + pregn-5-ene-3,20-dione (rxn26982, EC 1.1.1.145)
Consumed in:
- pregn-5-ene-3,20-dione <=> Progesterone (rxn26983, EC 5.3.3.1)